Organism: Francisella tularensis subsp. novicida (strain ATCC 15482 / CCUG 33449 / U112)

Sub-pathway: glycine from L-threonine
Step 1 of 2: L-threonine 3-dehydrogenase, gene tdh (FTN_0625), UniProt A0Q5K3, EC 1.1.1.103
  L-threonine + NAD(+) = (2S)-2-amino-3-oxobutanoate + NADH + H(+) [RHEA:13161]
  Cofactors: Zn(2+)
  Location: Cytoplasm
  Evidence for the pathway: by sequence model

Pathway: L-threonine degradation via oxydo-reductase pathway (amino-acid degradation) in Francisella tularensis subsp. novicida (strain ATCC 15482 / CCUG 33449 / U112).
